Caption: (a) Methionine biosynthetic pathway in C. glutamicum and (b) E. coli.
Paper: Coupling Bioorthogonal Chemistries with Artificial Metabolism: Intracellular Biosynthesis of Azidohomoalanine and Its Incorporation into Recombinant Proteins. Ying Ma, et al. Molecules. 2014 Jan;19(1):1004-1022. PMC6271081, F1
Pathway figure: Methionine biosynthetic pathway in C
